Organism: Homo sapiens
Source: miRTarBase
Content: experimentally tested microRNA to target interactions; genes are those of the organism named

Weak evidence from HITS-CLIP, PMID 19536157 (3):
ADAMTS17 FGF1 SARM1

Weak evidence from HITS-CLIP, PMID 23313552 (5):
- TRIM58 (tripartite motif containing 58)
- ITGA5 (integrin subunit alpha 5)
- ZNF785 (zinc finger protein 785)
- ZYG11A (zyg-11 family member A, cell cycle regulator)
- SLC35E1 (solute carrier family 35 member E1)

Weak evidence from HITS-CLIP, PMID 23706177 (1):
- STAT2 (signal transducer and activator of transcription 2)

Weak evidence from HITS-CLIP, PMID 23824327 (10):
- ABCA12 (ATP binding cassette subfamily A member 12)
- FHL2 (four and a half LIM domains 2)
- GATA6 (GATA binding protein 6)
- HIF1AN (hypoxia inducible factor 1 subunit alpha inhibitor)
- KCTD7 (potassium channel tetramerization domain containing 7)
- NUDT3 (nudix hydrolase 3)
- PIP4P2 (phosphatidylinositol-4,5-bisphosphate 4-phosphatase 2)
- PNRC1 (proline rich nuclear receptor coactivator 1)
- USF2 (upstream transcription factor 2, c-fos interacting)
- XKR4 (XK related 4)

Weak evidence from HITS-CLIP, PMID 27418678 (1):
- YIPF4 (Yip1 domain family member 4)

Weak evidence from PAR-CLIP, PMID 20371350 (7):
- GDNF (glial cell derived neurotrophic factor)
- L2HGDH (L-2-hydroxyglutarate dehydrogenase)
- OPRD1 (opioid receptor delta 1)
- PCSK9 (proprotein convertase subtilisin/kexin type 9)
- TPM3 (tropomyosin 3)
- ZDHHC18 (zDHHC palmitoyltransferase 18)
- ZRANB1 (zinc finger RANBP2-type containing 1)

Weak evidence from PAR-CLIP, PMID 21572407 (7):
- SAMD8 (sterile alpha motif domain containing 8)
- ZC3H12C (zinc finger CCCH-type containing 12C)
- MRI1 (methylthioribose-1-phosphate isomerase 1)
- PLEKHA3 (pleckstrin homology domain containing A3)
- VGLL2 (vestigial like family member 2)
- ZNF490 (zinc finger protein 490)
- ZNF460 (zinc finger protein 460)

Weak evidence from PAR-CLIP, PMID 22012620 (7):
- PDCL (phosducin like)
- KCNJ12 (potassium inwardly rectifying channel subfamily J member 12)
- TNFRSF13C (TNF receptor superfamily member 13C)
- ACTN4 (actinin alpha 4)
- GARIN1A (golgi associated RAB2 interactor 1A)
- SETD7 (SET domain containing 7, histone lysine methyltransferase)
- SELENOS (selenoprotein S)

Weak evidence from PAR-CLIP, PMID 22291592 (3):
PRMT3 CLMN GRIN2A

Weak evidence from PAR-CLIP, PMID 23446348 (3):
CSDC2 CXorf38 DDX6

Weak evidence from PAR-CLIP, PMID 23592263 (16):
- ZNF101 (zinc finger protein 101)
- KLHL15 (kelch like family member 15)
- HDGF (heparin binding growth factor)
- ZC3H6 (zinc finger CCCH-type containing 6)
- POLQ (DNA polymerase theta)
- EFTUD2 (elongation factor Tu GTP binding domain containing 2)
- PLLP (plasmolipin)
- MTMR4 (myotubularin related protein 4)
- XRCC3 (X-ray repair cross complementing 3)
- ARHGAP1 (Rho GTPase activating protein 1)
- ARL8A (ARF like GTPase 8A)
- REL (REL proto-oncogene, NF-kB subunit)
- AP1S3 (adaptor related protein complex 1 subunit sigma 3)
- PTGES3L (prostaglandin E synthase 3 like)
- LLGL2 (LLGL scribble cell polarity complex component 2)
- SF3B3 (splicing factor 3b subunit 3)

Weak evidence from PAR-CLIP, PMID 23708386 (1):
RHEBL1

Weak evidence from PAR-CLIP, PMID 24398324 (2):
ODF2L ORC4

Weak evidence from PAR-CLIP, PMID 26701625 (3):
RGP1, RRAS, SON

Weak evidence from PAR-CLIP, PMID 27292025 (12):
- NNT (nicotinamide nucleotide transhydrogenase)
- PIK3R2 (phosphoinositide-3-kinase regulatory subunit 2)
- ZSCAN29 (zinc finger and SCAN domain containing 29)
- POGK (pogo transposable element derived with KRAB domain)
- TBC1D15 (TBC1 domain family member 15)
- MXRA8 (matrix remodeling associated 8)
- KRTAP9-6 (keratin associated protein 9-6)
- GTF3C6 (general transcription factor IIIC subunit 6)
- RLIM (ring finger protein, LIM domain interacting)
- CFL2 (cofilin 2)
- AGAP9 (ArfGAP with GTPase domain, ankyrin repeat and PH domain 9)
- ORAI2 (ORAI calcium release-activated calcium modulator 2)

microRNA: hsa-miR-1912
